Pathway figure: Metabolic pathway of ethylene glycol (EG) fermentation through the dehydratase route
Paper: From plastic waste to bioprocesses: Using ethylene glycol from polyethylene terephthalate biodegradation to fuel Escherichia coli metabolism and produce value-added compounds. Alexandra Balola, et al. Metab Eng Commun. 2024 Dec;19(NA). PMC11667706, F4

Caption: Metabolic pathway of ethylene glycol (EG) fermentation through the dehydratase route. The metabolization of EG through this pathway is dependent of a coenzyme B12-dependent diol-dehydratase (1), an aldehyde dehydrogenase (2), a phosphotransacetylase (3), an acetate kinase (4) and an alcohol dehydrogenase (5) (Hartmanis and Stadtman, 1986; Toraya et al., 1979). Image adapted from Toraya et al. (1979). Created with BioRender.com
